alpha-Tolualdehyde (cpd00464) in ModelSEED biochemistry

formula C8H8O, charge 0, mass 120.0; SMILES O=CCc1ccccc1; InChIKey DTUQWGWMVIHBKE-UHFFFAOYSA-N

Synonyms: 1-Oxo-2-phenylethane; 2-Phenylethanal; 2-phenylacetaldehyde; Benzacetaldehyde; Benzeneacetaldehyde; Hyacinthin; PAA; PHENYLACETALDEHYDE

KEGG C00601; MetaCyc PHENYLACETALDEHYDE; ChEBI 16424; BiGG pacald

Formed in:
- H+ + Phenylpyruvate => CO2 + alpha-Tolualdehyde (rxn01003, EC 4.1.1.-, 4.1.1.43)
- NAD + 2-phenylethanol <=> NADH + H+ + alpha-Tolualdehyde (rxn01902, EC 1.1.1.1, 1.1.1.90)
- H2O + O2 + Phenethylamine => NH3 + H2O2 + alpha-Tolualdehyde (rxn01903, EC 1.4.3.21, 1.4.3.4)
- Styrene oxide => alpha-Tolualdehyde (rxn01904, EC 5.3.99.7)
- H2O + Phenethylamine + A <=> NH3 + alpha-Tolualdehyde + AH2 (rxn06189, EC 1.4.9.2, 1.4.99.4)
- H+ [outside] + alpha-Tolualdehyde [outside] <=> H+ [inside] + alpha-Tolualdehyde [inside] (rxn09060)
- alpha-Tolualdehyde [inside] <=> alpha-Tolualdehyde [outside] (rxn09061)
- H2O + Phenethylamine + Acceptor <=> NH3 + H+ + alpha-Tolualdehyde + Donor-H2 (rxn21898, EC 1.4.99.-)
- (S)-2-phenyloxirane => alpha-Tolualdehyde (rxn23164, EC 5.3.99.-)
- H2O + O2 + L-Phenylalanine + H+ => CO2 + NH3 + H2O2 + alpha-Tolualdehyde (rxn25282, EC 4.1.1.109)
- 2-Phenyloxirane => alpha-Tolualdehyde (rxn27225, EC 5.3.99.7)
- NADP + 2-Ethyl-1-hexanol => NADPH + 9 H+ + alpha-Tolualdehyde (rxn35717, EC 1.1.1.71)
- NAD + 2-Ethyl-1-hexanol => NADH + 9 H+ + alpha-Tolualdehyde (rxn35718, EC 1.1.1.71)
- NADP + 1-Octanol => NADPH + 9 H+ + alpha-Tolualdehyde (rxn36328, EC 1.1.1.71)
- NAD + 1-Octanol => NADH + 9 H+ + alpha-Tolualdehyde (rxn36329, EC 1.1.1.71)
- NADPH + octanoate => H2O + NADP + 6 H+ + alpha-Tolualdehyde (rxn36496, EC 1.2.1.5)
- NADH + octanoate => H2O + NAD + 6 H+ + alpha-Tolualdehyde (rxn36497, EC 1.2.1.3, 1.2.1.5)
- H2O + Phenethylamine + Sulfur-Acceptors <=> NH3 + 2 H+ + alpha-Tolualdehyde + Donor-H2 (rxn50539)
- Pyruvate + Phenethylamine <=> L-Alanine + alpha-Tolualdehyde (rxn55648)
- 2-phenylethanol + 2 Cytochromes-C-Oxidized <=> 2 H+ + alpha-Tolualdehyde + 2 Cytochromes-C-Reduced (rxn58844)
Consumed in:
- H2O + NAD + alpha-Tolualdehyde <=> NADH + H+ + PACT (rxn01840, EC 1.2.1.39, 1.2.1.5)
- H2O + NADP + alpha-Tolualdehyde <=> NADPH + H+ + PACT (rxn01841, EC 1.2.1.5)
- NADPH + H+ + alpha-Tolualdehyde <=> NADP + 2-phenylethanol (rxn13226, EC 1.1.1.-)
- H2O + NAD + alpha-Tolualdehyde => NADH + 2 H+ + Phenylacetic acid (rxn20533, EC 1.2.1.39)
- CO2 + alpha-Tolualdehyde => ADP + Phenylpyruvate (rxn31656, EC 4.1.1.-)
- NH3 + H2O2 + alpha-Tolualdehyde => 2 H2O + H+ + (Z)-Phenylacetaldehyde oxime (rxn37732)
- H2O + NADP + alpha-Tolualdehyde => NADPH + 2 H+ + Phenylacetic acid (rxn39344)
- H2O + alpha-Tolualdehyde + 2 Oxidized-ferredoxins <=> 3 H+ + Phenylacetic acid + 2 Reduced-ferredoxins (rxn59717)